PTPA (protein phosphatase 2A activator, regulatory subunit 4)
Signalling relations curated in SPIKE. Organism: Homo sapiens.

Member of: PP2A (complex); PP2A-R (family)
Interacts with: CCNG2 (IP) [PMID 16189514]; DVL1 [PMID 16547521]; CCNG1 (IP) [PMID 16189514]